Possible Homo sapiens genes, matched automatically to the figure's text: CALM3, ROCK1, MROCKI, MYLK, MYLK2, MYLK3, MLC1, NPPB, MYH7, NPPA

Caption: Mechanism diagram which Vasn knockout induces cardiac hypertrophy by regulating the p‐MLC signalling pathway through exosome miRNA. This figure illustrated the molecular mechanism underlying the therapeutic effect of exosome miRNA on cardiac hypertrophy. The diagram began with Vasn knockout, which was localised on the cell membrane. This interaction activated exosome miRNA, as indicated by the arrows pointing from exosome to cardiac cell. miR‐let‐7g‐5p and miR‐let‐7f‐5p targeted the Calm/MLCK signal pathway, and miR‐148a‐3p targeted the Rhoa/ROCK1 signal pathway. The activation of target MLCK and MYPT1 resulted in the reduced expression of p‐MLC2, which was known to counteract the progression of cardiac hypertrophy. The mechanism was summarised in a clear and concise manner, highlighting the key steps involved in the target action of exosome miRNA in Vasn knockout mice
Paper: The Network of Exosomes miRNA and p‐MLC2 Regulatory Pathway Induced Pathological Cardiac Hypertrophy in Vasn Deficient Mice. Bin Huang, et al. J Cell Mol Med. 2025 Nov;29(22). PMC12616266, F6
Pathway figure: Mechanism diagram which Vasn knockout induces cardiac hypertrophy by regulating the p‐MLC signalling pathway through exosome miRNA
